# alpha-amino-acid esterase
EC 3.1.1.43
Class: Hydrolases > Acting on ester bonds > Carboxylic-ester hydrolases
Systematic name: alpha-amino-acid-ester aminoacylhydrolase
Also called: alpha-amino acid ester hydrolase

Reaction
* an alpha-amino acid ester + H2O = an alpha-amino acid + an alcohol

Reactions in KEGG
* alpha-Amino acid ester + H2O <=> alpha-Amino acid + Alcohol (R04191)

Substrates
* alpha-amino acid ester; H2O

Products
* alpha-amino acid; alcohol

Comment
* Also catalyses alpha-aminoacyl transfer to a number of amine nucleophiles.

History
* EC 3.1.1.43 created 1983

References
* Kato K et al. Purification of an alpha-amino acid ester hydrolase from Xanthomonas citri. Agric Biol Chem 44:1069-1074 (1980)
* Kato K et al. Substrate specificity of an alpha-amino acid ester hydrolase from Xanthomonas citri. Agric Biol Chem 44:1075-1081 (1980)
* Takahashi T et al. Substrate specificity of an alpha-amino acid ester hydrolase produced by Acetobacter turbidans A.T.C.C. 9325. Biochem J 137:497-503 (1974) PMID:4424889
